RHEA:71923: taurochenodeoxycholate(out) + 2 Na(+)(out) = taurochenodeoxycholate(in) + 2 Na(+)(in)

Left side:
- taurochenodeoxycholate (outside): CHEBI:9407; formula C26H44NO6S, charge -1; SMILES C[C@H](CCC(=O)NCCS(=O)(=O)[O-])[C@H]1CC[C@H]2[C@@H]3[C@H](O)C[C@@H]4C[C@H](O)CC[C@]4(C)[C@H]3CC[C@]12C
- 2 x Na(+) [sodium(1+)] (outside): CHEBI:29101; formula Na, charge 1; SMILES [Na+]
Right side:
- taurochenodeoxycholate (inside): CHEBI:9407; formula C26H44NO6S, charge -1; SMILES C[C@H](CCC(=O)NCCS(=O)(=O)[O-])[C@H]1CC[C@H]2[C@@H]3[C@H](O)C[C@@H]4C[C@H](O)CC[C@]4(C)[C@H]3CC[C@]12C
- 2 x Na(+) [sodium(1+)] (inside): CHEBI:29101; formula Na, charge 1; SMILES [Na+]
Reaction SMILES (left to right): [H][C@@]12C[C@H](O)CC[C@]1(C)[C@@]1([H])CC[C@@]3(C)[C@@]([H])(CC[C@]3([H])[C@H](C)CCC(=O)NCCS(=O)(=O)[O-])[C@]1([H])[C@H](O)C2.[Na+].[Na+]>>[H][C@@]12C[C@H](O)CC[C@]1(C)[C@@]1([H])CC[C@@]3(C)[C@@]([H])(CC[C@]3([H])[C@H](C)CCC(=O)NCCS(=O)(=O)[O-])[C@]1([H])[C@H](O)C2.[Na+].[Na+]
Status: approved, transport across a membrane, chemically balanced.

Enzymes curated in Swiss-Prot (8 proteins, 5 organisms):
- Oryctolagus cuniculus (Rabbit): SLC10A2, Ileal sodium/bile acid cotransporter (Q28727; experimental; PMID:10484607)
- Rattus norvegicus (Rat): Slc10a1, Hepatic sodium/bile acid cotransporter (P26435; experimental; PMID:9486191); Slc10a2, Ileal sodium/bile acid cotransporter (Q62633; by similarity)
- Cricetulus griseus (Chinese hamster) (Cricetulus barabensis griseus): SLC10A2, Ileal sodium/bile acid cotransporter (Q60414; by similarity)
- Homo sapiens (Human): SLC10A2, Ileal sodium/bile acid cotransporter (Q12908; by similarity); SLC10A1, Hepatic sodium/bile acid cotransporter (Q14973; by similarity)
- Mus musculus (Mouse): Slc10a1, Hepatic sodium/bile acid cotransporter (O08705; by similarity); Slc10a2, Ileal sodium/bile acid cotransporter (P70172; by similarity)

Literature: PMID:10484607, PMID:9486191
